Glutamate-gated Ion Channel (GIC) of Neurotransmitter Receptors
Organism: Homo sapiens
Source: TCDB, family

Members (9):
1. GRIA1, GRIA2, GRIA3, GRID1, GRIK4, GRIK5, GRIN1, GRIN2A, GRIN2C